NFYC
Type: protein
Organism: Homo sapiens
Identifier: Q13952
Protein name: Nuclear transcription factor Y subunit gamma

Curated causal relations that act on it:
- RNF4 (E3 ubiquitin-protein ligase RNF4) up-regulates the activity of NFYC by binding.
  Evidence (PMID 15496512; Homo sapiens): Coactivator RNF4 is involved in the GCH gene expression. Through serial deletion and mutagenesis studies of the GCH promoter, we defined the RNF4-responsive element on GCH proximal promoter as a CCAAT box. RNF4 did not possess specific DNA binding activity toward this CCAAT box, which suggests that RNF4 may be a coactivator of the CCAAT boxbinding protein nuclear factor Y (NF-Y). RNF4 is a coactivator for nuclear factor Y on GTP cyclohydrolase I proximal promoter.